MNXR118706: reaction in the MetaNetX namespace

Reaction: 2,3-dihydroxy-N-benzoylserine dimer + H2O = 2 H(+) + 2 N-(2,3-dihydroxybenzoyl)-L-serine
Mass and charge balanced.
Compounds:
- 2,3-dihydroxy-N-benzoylserine dimer (MNXM147626; chebi:197975), C20H20N2O11, charge 0, SMILES O=C(N[C@@H](COC(=O)[C@H](CO)NC(=O)C1=C(O)C(O)=CC=C1)C(=O)O)C1=C(O)C(O)=CC=C1
- H2O (WATER; mnx:WATER), H2O, charge 0, SMILES [H]O[H]
- H(+) (MNXM1; mnx:PROTON), H, charge 1, SMILES [H+]
- N-(2,3-dihydroxybenzoyl)-L-serine (MNXM729151; chebi:58154), C10H10NO6, charge -1, SMILES O=C(N[C@@H](CO)C(=O)[O-])C1=CC=CC(O)=C1O
EC numbers: 3.1.1

The same reaction in each source database:
- MetaCyc RXN-14479: N-(2,3-dihydroxybenzoyl)-L-serine dimer + H2O => 2 N-(2,3-dihydroxybenzoyl)-L-serine + H+
- ModelSEED rxn44616: H2O + (2,3-dihydroxybenzoylserine)2 = H+ + 2 2,3-Dihydroxy-N-benzoyl-L-serine
